Myristoylation in regulating TRIF-related adaptor molecule (TRAM) during LPS-induced TLR4 inflammatory responses
Protein N-myristoylation: functions and mechanisms in control of innate immunity. Bin Wang, et al. Cell Mol Immunol. 2021 Mar 17 :1-11. PMC7966921, F3

The role of myristoylation in regulating TRIF-related adaptor molecule (TRAM) during LPS-induced TLR4 inflammatory responses. TRAM is myristoylated and anchored to the plasma membrane. After LPS stimulation, TLR4 dimerizes to recruit the TIR domains of cytoplasmic adaptor molecules, including Mal, TRAM, MyD88, and TRIF, which further activate NF-κB and IRF3 signaling to produce the proinflammatory cytokine IFNβ. Notably, following interaction with TLR4, TRAM is transiently phosphorylated by PKCε on Ser-16, which is near its N-terminus. This phosphorylation event adjacent to the myristoyl group reduces the electrostatic interaction between multiple residues and phospholipid head groups, leading to TRAM dissociation from the membrane. This process is not only essential for the activation of IRF3 and NF-κB but also, more importantly, constitutes a negative feedback mechanism of the TLR4 signaling pathway, avoiding excessive expression of inflammatory cytokines. In addition, LPS-induced activation of the TLR4 pathway promotes the expression and activation of heme oxygenase-2 (HO-2, a myristate-binding protein). HO-2 binds to the myristoyl group and inhibits the function of TRAM, thereby negatively regulating TLR4 signaling. It is not yet known how or whether proteins trapped by HO-2 are released. If they are not released, we speculate that the HO-2-TRAM complex will be degraded via the ubiquitin-mediated protein degradation pathway or delivered to another membrane with the help of an unknown cofactor

Text mining of the figure suggests these Homo sapiens genes: TLR4, MAL, MYD88, IRF3
Text mining of the figure suggests these Mus musculus genes: Mal, Myd88, Irf3
